Curated chemical-gene interactions, Comparative Toxicogenomics Database
Organism: Gadus morhua

The compound results in increased secretion of protein:
- VTG3 (PMID 39087390)

Compound: bisphenol B (MeSH C492482)
